Left side:
- (R)-3-hydroxybutanoate [(R)-3-hydroxybutyrate] (outside): CHEBI:10983; formula C4H7O3, charge -1; SMILES C[C@@H](O)CC(=O)[O-]
- H(+) [hydron] (outside): CHEBI:15378; formula H, charge 1; SMILES [H+]
Right side:
- (R)-3-hydroxybutanoate [(R)-3-hydroxybutyrate] (inside): CHEBI:10983; formula C4H7O3, charge -1; SMILES C[C@@H](O)CC(=O)[O-]
- H(+) [hydron] (inside): CHEBI:15378; formula H, charge 1; SMILES [H+]
Reaction SMILES (left to right): C[C@@H](O)CC(=O)[O-].[H+]>>C[C@@H](O)CC(=O)[O-].[H+]
Status: approved, transport across a membrane, chemically balanced.

Enzymes curated in Swiss-Prot (11 proteins, 7 organisms):
- Rattus norvegicus (Rat): Slc16a1, Monocarboxylate transporter 1 (P53987; physiological direction left-to-right and right-to-left; experimental; PMID:10417314, PMID:9639576); Slc16a7, Monocarboxylate transporter 2 (Q63344; experimental; PMID:10417314)
- Bos taurus (Bovine): SLC16A1, Monocarboxylate transporter 1 (Q3MHW6; physiological direction left-to-right and right-to-left; by similarity)
- Cricetulus longicaudatus (Long-tailed dwarf hamster): SLC16A1, Monocarboxylate transporter 1 (Q03064; physiological direction left-to-right and right-to-left; by similarity)
- Homo sapiens (Human): SLC16A7, Monocarboxylate transporter 2 (O60669; by similarity); SLC16A1, Monocarboxylate transporter 1 (P53985; physiological direction left-to-right and right-to-left; by similarity)
- Meriones unguiculatus (Mongolian jird) (Gerbillus unguiculatus): SLC16A1, Monocarboxylate transporter 1 (O35439; physiological direction left-to-right and right-to-left; by similarity); SLC16A7, Monocarboxylate transporter 2 (O35440; by similarity)
- Mesocricetus auratus (Golden hamster): SLC16A7, Monocarboxylate transporter 2 (P53988; by similarity)
- Mus musculus (Mouse): Slc16a7, Monocarboxylate transporter 2 (O70451; by similarity); Slc16a1, Monocarboxylate transporter 1 (P53986; physiological direction left-to-right and right-to-left; by similarity)

Literature: PMID:9639576, PMID:10417314

These participants make up RHEA:71795: (R)-3-hydroxybutanoate(out) + H(+)(out) = (R)-3-hydroxybutanoate(in) + H(+)(in)
